Folic acid pathway and other critical pathways involved in neurotransmitter synthesis
Treatment-Resistant Depression Revisited: A Glimmer of Hope. Angelos Halaris, et al. J Pers Med. 2021 Feb;11(2):155. PMC7927134, Figure 1

Text mining of the figure suggests these Homo sapiens genes: ACSM3, CADM1, MTHFR
